Pathway figure: Schematic representation of ERK1,2 signalling regulation of channels and transporters along the nephron
Paper: ERK1,2 Signalling Pathway along the Nephron and Its Role in Acid-base and Electrolytes Balance. Giovanna Capolongo, et al. Int J Mol Sci. 2019 Sep;20(17):4153. PMC6747339, F1
Candidate Homo sapiens genes, from OCR of the figure and alias matching: DCT, PTH, RAF1

Caption: Schematic representation of ERK1,2 signalling regulation of channels and transporters along the nephron. Abbreviation: PT, proximal tubule; TAL, thick ascending limb of Henle’s loop; DCT, distal convolute tubule; CD, collecting duct.
